# Galicaftor (USAN/INN)
KEGG drug D11724

Properties
- Formula: C28H21F4NO7
- Exact mass: 559.1254
- Mol weight: 559.4625

Efficacy
- CFTR corrector

Targets
- CFTR (ABCC7)

Pathways of the targets
- ABC transporters (hsa02010)
- Gastric acid secretion (hsa04971)
- Pancreatic secretion (hsa04972)
- Bile secretion (hsa04976)

Classification
- Target-based classification of drugs > Transporters > ABC transporters > ABCC subfamily > CFTR (ABCC7)

Comment
- Treatment of cystic fibrosis

Cross-references
- CAS: 1918143-53-9
- PubChem: 405226590
